An enzyme class
Reactions measured:
- O2 + [reduced NADPH-hemoprotein reductase] + Methyl (2E,6E)-farnesoate <-> H2O + Juvenile hormone III + [oxidized NADPH-hemoprotein reductase]

EC 1.14.14.127, methyl farnesoate epoxidase (SABIO-RK enzyme)
Class: Oxidoreductases > Acting on paired donors with incorporation of molecular oxygen > With reduced flavin or flavoprotein as one donor, and incorporation of one atom of oxygen